Organism: Homo sapiens
Source: OmniPath, functional category of intercellular communication
Parent category: secreted peptidase inhibitor

Members (1):
- TIMP3

Category: tissue inhibitor of metallopeptidases